Organism: Pseudomonas aeruginosa PAO1
Location: Cytoplasmic Membrane
Specific function: ATP binding, ATPase activity

Gene Ontology
Function: ATP binding; ATPase activity

Protein: TagT1 (tagT1, PA0073)